Reaction: L-aspartate (MNXM1364497) + a carboxylate (MNXM739617) = an N-acyl-L-aspartate (MNXM5236) + H2O (WATER)
Not balanced or not checked.

The same reaction in each source database:
- MetaCyc: an N-acyl-L-aspartate + H2O => L-aspartate + a carboxylate

Names: aspartoacylase
EC numbers: 3.5.1.15 (aspartoacylase)
Source identifiers: MetaCyc ASPARTOACYLASE-RXN
MetaNetX MNXR146966
